BII-rafflesfungin biosynthetic gene cluster (FunBGCs FBGC00610)

Organism: Phoma sp. F3723
Core enzymes: HR-PKS, NRPS

Genes, in cluster order
- orf-k (QCC62988.1): peroxidase Orf-k
- orf-j (QCC62989.1): ABC transporter Orf-j
- orf-i (QCC62990.1): CoA ligase Orf-i
- orf-h (QCC62991.1): glycosyltransferase Orf-h
- orf-g (QCC62992.1): major facilitator superfamily transporter Orf-g
- orf-f (QCC62993.1): MARVEL domain-containing protein Orf-f
- orf-e (QCC62994.1): transcription factor Orf-e
- orf-d (QCC62995.1): FAD-linked oxidoreductase Orf-d
- orf-c (QCC62996.1): transcription factor Orf-c
- orf-b (QCC62997.1): RTA1 domain-containing protein Orf-b
- orf-a (QCC62998.1): thioesterase Orf-a
- BIIRfg_NRPS (QCC62999.1): nonribosomal peptide synthetase BIIRfg_NRPS
- BIIRfg_PKS (QCC63000.1): polyketide synthase BIIRfg_PKS

References: PMID 31088369, doi:10.1186/s12864-019-5762-6